Causal activity model. Organism: Mus musculus.

1. protein serine/threonine phosphatase activity, enabled by Ppp2ca [mutant phenotype: PMID 32192773]
   part of: negative regulation of glycolytic process [PMID 32192773]
   small-molecule activator (+): D-xylulose 5-phosphate(2-) [PMID 12684532]
   directly negatively regulates (-) step 2 (Pfkfb2 6-phosphofructo-2-kinase activity) [mutant phenotype: PMID 32192773]
2. 6-phosphofructo-2-kinase activity, enabled by Pfkfb2 [mutant phenotype: PMID 15331593]
   output: beta-D-fructofuranose 2,6-bisphosphate(4-) [PMID 15331593]
   directly positively regulates (+) step 3 (Pfkm 6-phosphofructokinase activity) [mutant phenotype: PMID 15331593]
3. 6-phosphofructokinase activity, enabled by Pfkm [direct assay: PMID 19889946]
   part of: glycolytic process [PMID 19889946]
   small-molecule activator (+): beta-D-fructofuranose 2,6-bisphosphate(4-)
4. negative regulation of glycolytic process
   negatively regulates (-) step 5 (glycolytic process) [mutant phenotype: PMID 32192773]
5. glycolytic process

Gene products: Pfkfb2, Pfkm, Ppp2ca

Model: Negative regulation of glycolytic process through fructose-6-phosphate 1 (Mouse)